xanthine oxidase
Rhea reaction RHEA:68012

Enzyme classification: EC 1.17.3.2, xanthine oxidase
Equation: hypoxanthine + O2 + H2O = xanthine + H2O2
Left side:
- hypoxanthine: CHEBI:17368; formula C5H4N4O, charge 0; SMILES O=c1[nH]cnc2nc[nH]c12
- O2 [dioxygen]: CHEBI:15379; formula O2, charge 0; SMILES O=O
- H2O [water]: CHEBI:15377; formula H2O, charge 0; SMILES O
Right side:
- xanthine [9H-xanthine]: CHEBI:17712; formula C5H4N4O2, charge 0; SMILES O=c1[nH]c(=O)c2nc[nH]c2[nH]1
- H2O2 [hydrogen peroxide]: CHEBI:16240; formula H2O2, charge 0; SMILES OO
Reaction SMILES (left to right): O=C1NC=NC2=C1N/C=N\2.O=O.[H]O[H]>>O=C1NC(=O)C2=C(NC=N2)N1.[H]OO[H]
Status: approved, chemically balanced.
Gene Ontology function: GO:0070675 hypoxanthine oxidase activity
Cross-references: Reactome R-HSA-74247.7; KEGG R01769

Literature: PMID:20615869, PMID:23116398
